MNXR123151: adenine glycosylase

Reaction: adenine (MNXM168) + a DNA containing an apurinic/apyrimidinic site (MNXM738920) = an adenine in DNA (MNXM726874) + H2O (WATER)
Not balanced or not checked.
Compounds:
- adenine (MNXM168; chebi:16708), C5H5N5, charge 0, SMILES NC1=C2N=CNC2=NC=N1
- a DNA containing an apurinic/apyrimidinic site (MNXM738920; metacycM:DNA-containing-abasic-Sites), C15H22O20P4*4, charge -4, SMILES [*]OP(=O)([O-])OC[C@H]1O[C@@H]([*])C[C@@H]1OP(=O)([O-])OC[C@H]1O[C@@H](O)C[C@@H]1OP(=O)([O-])OC[C@H]1O[C@@H]([*])C[C@@H]1OP(=O)([O-])O[*]
- an adenine in DNA (MNXM726874; metacycM:DNA-Adenines), C10H11N5O9P2*2, charge -2, SMILES [*]OP(=O)([O-])OC[C@H]1O[C@@H](N2C=NC3=C(N)N=CN=C32)C[C@@H]1OP(=O)([O-])O[*]
- H2O (WATER; mnx:WATER), H2O, charge 0, SMILES [H]O[H]
EC numbers: 3.2.2.31 (adenine glycosylase)

The same reaction in each source database:
- MetaCyc RXN0-2661: DNA with adenine:7,8-dihydro-8-oxoguanine mismatch + H2O => a DNA containing an apurinic/apyrimidinic site + adenine
